Hydrocarbons, Chlorinated
Ruditapes philippinarum, Comparative Toxicogenomics Database, MeSH D006843

Hydrocarbons, Chlorinated results in increased expression of protein:
- CAT (PMID 16291185)
